Candidate Homo sapiens genes, from OCR of the figure and alias matching: SDC2, MC1R, NRAS, SRC, BRAF, MITF

Caption: Scheme of the impact of MC1R on development of melanoma. MC1R can affect the microphthalmia-associated transcription factor via protein kinase A (PKA), as well as via oncogenic signaling pathway RAS/RAF/MEK/ERK by Src-dependent c-KIT activation []. Additionally, MC1R promotes melanoma cell migration due to enhancement of syndecane-2 (Sdc2) expression [].
Paper: Malignant Melanoma and Melanocortin 1 Receptor. A. A. Rosenkranz, et al. Biochemistry (Mosc). ;78(11):1228-1237. PMC4064721, F2
Pathway figure: Scheme of the impact of MC1R on development of melanoma
